Pathway: UMP biosynthesis via de novo pathway
Organism: Lawsonia intracellularis (strain PHE/MN1-00)

Class: Pyrimidine metabolism

Sub-pathway: (S)-dihydroorotate from bicarbonate
Step 1 of 3: Carbamoyl phosphate synthase small chain, gene carA (LI0990), UniProt Q1MPN3, EC 6.3.5.5
  hydrogencarbonate + L-glutamine + 2 ATP + H2O = carbamoyl phosphate + L-glutamate + 2 ADP + phosphate + 2 H(+) [RHEA:18633]
  L-glutamine + H2O = L-glutamate + NH4(+) [RHEA:15889]
  Function: Small subunit of the glutamine-dependent carbamoyl phosphate synthetase (CPSase). CPSase catalyzes the formation of carbamoyl phosphate from the ammonia moiety of glutamine, carbonate, and phosphate donated by ATP, constituting the first step of 2 biosynthetic pathways, one leading to arginine and/or urea and the other to pyrimidine nucleotides. The small subunit (glutamine amidotransferase) binds and cleaves glutamine to supply the large subunit with the substrate ammonia.
  Evidence for the pathway: by sequence model
Step 2 of 3: Aspartate carbamoyltransferase catalytic subunit, gene pyrB (LI0818), UniProt Q1MQ55, EC 2.1.3.2
  carbamoyl phosphate + L-aspartate = N-carbamoyl-L-aspartate + phosphate + H(+) [RHEA:20013]
  Evidence for the pathway: by sequence model

Sub-pathway: UMP from orotate
Step 2 of 2: Orotidine 5'-phosphate decarboxylase, gene pyrF (LI0311), UniProt Q1MRK9, EC 4.1.1.23
  orotidine 5'-phosphate + H(+) = UMP + CO2 [RHEA:11596]
  Function: Catalyzes the decarboxylation of orotidine 5'-monophosphate (OMP) to uridine 5'-monophosphate (UMP).
  Evidence for the pathway: by sequence model
